TMEM9 (Homo sapiens): relations recorded in Comparative Toxicogenomics Database
This database curates links between chemicals and genes. Its gene-to-gene pairs are inferred by rule, often only because both genes are linked to the same chemical, so the cited papers may not show a direct effect.

TMEM9 is affected by CGP 52608 [PMID 28238834]; FR900359 [PMID 37730182]; Resveratrol [PMID 23557933]; all-trans-retinoic acid [PMID 33167477]; atrazine [PMID 22378314]; benzo[a]pyrene [PMID 27901495]; cadmium atom [PMID 35301059]; cisplatin [PMID 27594783]; cyclosporin A [PMID 27989131]; doxorubicin [PMID 29803840]; hydralazine [PMID 17183730]; ivermectin [PMID 32959892]; lead(0) [PMID 28903495]; sunitinib [PMID 31533062]; valproic acid [PMID 17183730, 29154799].
TMEM9 is in a complex with RORA.